Transcription factor: FOXP3 (forkhead box P3)
Organism: Homo sapiens
Source: OmniPath curated transcription factor targets (part 2 of 6)

Targets, with the resources that list them, continued:
- CLK1 (CDC like kinase 1): HTRIdb; PMID 20554955
- CLK4: HTRIdb; PMID 20554955
- CLLU1 (chronic lymphocytic leukemia up-regulated 1): HTRIdb; PMID 20554955
- CLLU1-AS1 (CLLU1 antisense RNA 1): HTRIdb; PMID 20554955
- CLMP: HTRIdb; PMID 20554955
- CLN8: HTRIdb; PMID 20554955
- CLPX (caseinolytic mitochondrial matrix peptidase chaperone subunit X): HTRIdb; PMID 20554955
- CLTA: HTRIdb; PMID 20554955
- CLTC: HTRIdb; PMID 20554955
- CLYBL: HTRIdb; PMID 20554955
- CMAHP: HTRIdb; PMID 20554955
- CMC1: HTRIdb; PMID 20554955
- CMC2: HTRIdb; PMID 20554955
- CMSS1: HTRIdb; PMID 20554955
- CMTM6 (CKLF like MARVEL transmembrane domain containing 6): HTRIdb; PMID 20554955
- CNBD2: HTRIdb; PMID 20554955
- CNBP: HTRIdb; PMID 20554955
- CNIH1: HTRIdb; PMID 20554955
- CNIH4: HTRIdb; PMID 20554955
- CNKSR3: HTRIdb; PMID 20554955
- CNOT11 (CCR4-NOT transcription complex subunit 11): HTRIdb; PMID 20554955
- CNOT6: HTRIdb; PMID 20554955
- CNOT6L: HTRIdb; PMID 20554955
- CNOT8: HTRIdb; PMID 20554955
- CNPPD1: HTRIdb; PMID 20554955
- CNPY4: HTRIdb; PMID 20554955
- CNR1 (cannabinoid receptor 1): HTRIdb; PMID 20554955
- CNST (consortin, connexin sorting protein): HTRIdb; PMID 20554955
- CNTN4: HTRIdb; PMID 20554955
- CNTNAP1: HTRIdb; PMID 20554955
- CNTNAP3: HTRIdb; PMID 20554955
- CNTNAP3B: HTRIdb; PMID 20554955
- CNTRL: HTRIdb; PMID 20554955
- COA1 (cytochrome c oxidase assembly factor 1): HTRIdb; PMID 20554955
- COA4: HTRIdb; PMID 20554955
- COA5: HTRIdb; PMID 20554955
- COG4: HTRIdb; PMID 20554955
- COIL: HTRIdb; PMID 20554955
- COL11A2: HTRIdb; PMID 20554955
- COL12A1: HTRIdb; PMID 20554955
- COL15A1: HTRIdb; PMID 20554955
- COL20A1: HTRIdb; PMID 20554955
- COL24A1: HTRIdb; PMID 20554955
- COL25A1: HTRIdb; PMID 20554955
- COL25A1-DT: HTRIdb; PMID 20554955
- COL4A2: HTRIdb; PMID 20554955
- COLGALT1 (collagen beta(1-O)galactosyltransferase 1): HTRIdb; PMID 20554955
- COLGALT2: HTRIdb; PMID 20554955
- COLQ: HTRIdb; PMID 20554955
- COMMD3: HTRIdb; PMID 20554955
- COMMD7: HTRIdb; PMID 20554955
- COP1: HTRIdb; PMID 20554955
- COPB1: HTRIdb; PMID 20554955
- COPS2: HTRIdb; PMID 20554955
- COPS3: HTRIdb; PMID 20554955
- COPS4: HTRIdb; PMID 20554955
- COPZ2: HTRIdb; PMID 20554955
- COQ4: HTRIdb; PMID 20554955
- COQ8A: HTRIdb; PMID 20554955
- CORO1C: HTRIdb; PMID 20554955
- CORO2A: HTRIdb; PMID 20554955
- CORO7: HTRIdb; PMID 20554955
- COTL1: HTRIdb; PMID 20554955
- COX10: HTRIdb; PMID 20554955
- COX16: HTRIdb; PMID 20554955
- COX18: HTRIdb; PMID 20554955
- COX8C: HTRIdb; PMID 20554955
- CPA6: HTRIdb; PMID 20554955
- CPB2: HTRIdb; PMID 20554955
- CPE: HTRIdb; PMID 20554955
- CPEB1: HTRIdb; PMID 20554955
- CPEB3: HTRIdb; PMID 20554955
- CPEB4: HTRIdb; PMID 20554955
- CPED1: HTRIdb; PMID 20554955
- CPLANE1: HTRIdb; PMID 20554955
- CPNE1: HTRIdb; PMID 20554955
- CPNE8: HTRIdb; PMID 20554955
- CPOX: HTRIdb; PMID 20554955
- CPPED1: HTRIdb; PMID 20554955
- CPQ: HTRIdb; PMID 20554955
- CPS1: HTRIdb; PMID 20554955
- CPSF6: HTRIdb; PMID 20554955
- CPVL: HTRIdb; PMID 20554955
- CPXM2 (carboxypeptidase X, M14 family member 2): HTRIdb; PMID 20554955
- CRADD: HTRIdb; PMID 20554955
- CRB1: HTRIdb; PMID 20554955
- CRB2: HTRIdb; PMID 20554955
- CREB1: HTRIdb; PMID 20554955
- CREB3L2: HTRIdb; PMID 20554955
- CREB5: HTRIdb; PMID 20554955
- CREBBP: HTRIdb; PMID 20554955
- CREG1: HTRIdb; PMID 20554955
- CREM: CollecTRI, GEREDB, HTRIdb; PMID 17372992, 20554955
- CRLF3: HTRIdb; PMID 20554955
- CROCC: HTRIdb; PMID 20554955
- CROCCP3: HTRIdb; PMID 20554955
- CRTAM: HTRIdb; PMID 20554955
- CRTC3: HTRIdb; PMID 20554955
- CRYBG1: HTRIdb; PMID 20554955
- CRYBG3: HTRIdb; PMID 20554955
- CRYL1: HTRIdb; PMID 20554955
- CSAD: HTRIdb; PMID 20554955
- CSDE1: HTRIdb; PMID 20554955
- CSF2RB: HTRIdb; PMID 20554955
- CSGALNACT1 (chondroitin sulfate N-acetylgalactosaminyltransferase 1): HTRIdb; PMID 20554955
- CSGALNACT2: HTRIdb; PMID 20554955
- CSKMT: HTRIdb; PMID 20554955
- CSMD3: HTRIdb; PMID 20554955
- CSNK1A1: HTRIdb; PMID 20554955
- CSNK1E (casein kinase 1 epsilon): HTRIdb; PMID 20554955
- CSNK2B: HTRIdb; PMID 20554955
- CSPP1: HTRIdb; PMID 20554955
- CSTF2T: HTRIdb; PMID 20554955
- CSTL1: HTRIdb; PMID 20554955
- CSTPP1: HTRIdb; PMID 20554955
- CTAGE9: HTRIdb; PMID 20554955
- CTC1: HTRIdb; PMID 20554955
- CTCF: HTRIdb; PMID 20554955
- CTDP1 (CTD phosphatase 1): HTRIdb; PMID 20554955
- CTDSPL2: HTRIdb; PMID 20554955
- CTH: HTRIdb; PMID 20554955
- CTIF: HTRIdb; PMID 20554955
- CTLA4 (cytotoxic T-lymphocyte associated protein 4): CollecTRI, ExTRI, HTRIdb, NTNU.Curated; PMID 17028180, 18599122, 21654845, 20554955
- CTNNA3: HTRIdb; PMID 20554955
- CTNNB1: HTRIdb; PMID 20554955
- CTNNBIP1: HTRIdb; PMID 20554955
- CTNND1: HTRIdb; PMID 20554955
- CTPS2: HTRIdb; PMID 20554955
- CTR9: HTRIdb; PMID 20554955
- CTSC: HTRIdb; PMID 20554955
- CTSH: HTRIdb; PMID 20554955
- CTSL: HTRIdb; PMID 20554955
- CTTNBP2: HTRIdb; PMID 20554955
- CUBN: HTRIdb; PMID 20554955
- CUL2: HTRIdb; PMID 20554955
- CUL3: HTRIdb; PMID 20554955
- CUL4A: HTRIdb; PMID 20554955
- CUTA: HTRIdb; PMID 20554955
- CUX2: HTRIdb; PMID 20554955
- CWC27: HTRIdb; PMID 20554955
- CXCL13: HTRIdb; PMID 20554955
- CXCL5 (C-X-C motif chemokine ligand 5): HTRIdb; PMID 20554955
- CXCL8: HTRIdb; PMID 20554955
- CXCR4: HTRIdb; PMID 20554955
- CXXC4: HTRIdb; PMID 20554955
- CXXC5: HTRIdb; PMID 20554955
- CYB5B: HTRIdb; PMID 20554955
- CYB5R1 (cytochrome b5 reductase 1): HTRIdb; PMID 20554955
- CYFIP2: HTRIdb; PMID 20554955
- CYGB: HTRIdb; PMID 20554955
- CYLD: HTRIdb; PMID 20554955
- CYP19A1: HTRIdb; PMID 20554955
- CYP1A1: HTRIdb; PMID 20554955
- CYP2R1: HTRIdb; PMID 20554955
- CYP51A1: HTRIdb; PMID 20554955
- CYP7B1: HTRIdb; PMID 20554955
- CYREN: HTRIdb; PMID 20554955
- CYRIB: HTRIdb; PMID 20554955
- CYS1: HTRIdb; PMID 20554955
- CYSLTR1: HTRIdb; PMID 20554955
- CYSLTR2: HTRIdb; PMID 20554955
- CYSTM1: HTRIdb; PMID 20554955
- CYTH1: HTRIdb; PMID 20554955
- CYTH3: HTRIdb; PMID 20554955
- CYTH4: HTRIdb; PMID 20554955
- CYTIP: HTRIdb; PMID 20554955
- DAAM1: HTRIdb; PMID 20554955
- DAB1: HTRIdb; PMID 20554955
- DAD1: HTRIdb; PMID 20554955
- DANCR: HTRIdb; PMID 20554955
- DAPK1: HTRIdb; PMID 20554955
- DAPK2: HTRIdb; PMID 20554955
- DAPK3: HTRIdb; PMID 20554955
- DARS1: HTRIdb; PMID 20554955
- DCAF11: HTRIdb; PMID 20554955
- DCAF12: HTRIdb; PMID 20554955
- DCAF13 (DDB1 and CUL4 associated factor 13): HTRIdb; PMID 20554955
- DCAF6 (DDB1 and CUL4 associated factor 6): HTRIdb; PMID 20554955
- DCAF8: HTRIdb; PMID 20554955
- DCBLD1: HTRIdb; PMID 20554955
- DCBLD2: HTRIdb; PMID 20554955
- DCK: HTRIdb; PMID 20554955
- DCLK3: HTRIdb; PMID 20554955
- DCLRE1A: HTRIdb; PMID 20554955
- DCLRE1B: HTRIdb; PMID 20554955
- DCN: HTRIdb; PMID 20554955
- DCP2: HTRIdb; PMID 20554955
- DCPH1 (damage control phosphatase 1): HTRIdb; PMID 20554955
- DCST1: HTRIdb; PMID 20554955
- DCUN1D1: HTRIdb; PMID 20554955
- DCUN1D3: HTRIdb; PMID 20554955
- DDA1: HTRIdb; PMID 20554955
- DDI2: HTRIdb; PMID 20554955
- DDIAS (DNA damage induced apoptosis suppressor): HTRIdb; PMID 20554955
- DDIT4: HTRIdb; PMID 20554955
- DDO: HTRIdb; PMID 20554955
- DDOST: HTRIdb; PMID 20554955
- DDX17: HTRIdb; PMID 20554955
- DDX19A (DEAD-box helicase 19A): HTRIdb; PMID 20554955
- DDX19B: HTRIdb; PMID 20554955
- DDX23: HTRIdb; PMID 20554955
- DDX31: HTRIdb; PMID 20554955
- DDX39B: HTRIdb; PMID 20554955
- DDX3X: HTRIdb; PMID 20554955
- DDX4 (DEAD-box helicase 4): HTRIdb; PMID 20554955
- DDX47: HTRIdb; PMID 20554955
- DDX5: HTRIdb; PMID 20554955
- DDX52: HTRIdb; PMID 20554955
- DDX59: HTRIdb; PMID 20554955
- DDX6: HTRIdb; PMID 20554955
- DDX60L: HTRIdb; PMID 20554955
- DECR1: HTRIdb; PMID 20554955
- DEGS1: HTRIdb; PMID 20554955
- DEK: HTRIdb; PMID 20554955
- DENND10: HTRIdb; PMID 20554955
- DENND1A: HTRIdb; PMID 20554955
- DENND1B: HTRIdb; PMID 20554955
- DENND2D: HTRIdb; PMID 20554955
- DENND4A: HTRIdb; PMID 20554955
- DENND5A: HTRIdb; PMID 20554955
- DENND5B: HTRIdb; PMID 20554955
- DENND6A (DENN domain containing 6A): HTRIdb; PMID 20554955
- DEPDC1B: HTRIdb; PMID 20554955
- DEPDC4: HTRIdb; PMID 20554955
- DEPDC7: HTRIdb; PMID 20554955
- DERL1: HTRIdb; PMID 20554955
- DEXI: HTRIdb; PMID 20554955
- DGKA: HTRIdb; PMID 20554955
- DGKD: HTRIdb; PMID 20554955
- DGKH: HTRIdb; PMID 20554955
- DGLUCY: HTRIdb; PMID 20554955
- DHPS: HTRIdb; PMID 20554955
- DHRS3: HTRIdb; PMID 20554955
- DHRS7: HTRIdb; PMID 20554955
- DHRS9 (dehydrogenase/reductase 9): HTRIdb; PMID 20554955
- DHTKD1: HTRIdb; PMID 20554955
- DHX15: HTRIdb; PMID 20554955
- DHX16: HTRIdb; PMID 20554955
- DIAPH1: HTRIdb; PMID 20554955
- DIAPH2: HTRIdb; PMID 20554955
- DIAPH3: HTRIdb; PMID 20554955
- DIDO1: HTRIdb; PMID 20554955
- DIO1: HTRIdb; PMID 20554955
- DIP2B: HTRIdb; PMID 20554955
- DIPK1A: HTRIdb; PMID 20554955
- DISC1: HTRIdb; PMID 20554955
- DKK2: HTRIdb; PMID 20554955
- DLEC1: HTRIdb; PMID 20554955
- DLEU1: HTRIdb; PMID 20554955
- DLEU7: HTRIdb; PMID 20554955
- DLG2: HTRIdb; PMID 20554955
- DLGAP2: HTRIdb; PMID 20554955
- DLX1: HTRIdb; PMID 20554955
- DLX2: HTRIdb; PMID 20554955
- DMAC2L: HTRIdb; PMID 20554955
- DMD: HTRIdb; PMID 20554955
- DMRTA2: HTRIdb; PMID 20554955
- DNAAF10: HTRIdb; PMID 20554955
- DNAAF9: HTRIdb; PMID 20554955
- DNAH14: HTRIdb; PMID 20554955
- DNAH2: HTRIdb; PMID 20554955
- DNAH7: HTRIdb; PMID 20554955
- DNAH8: HTRIdb; PMID 20554955
- DNAJA3: HTRIdb; PMID 20554955
- DNAJC1: HTRIdb; PMID 20554955
- DNAJC10: HTRIdb; PMID 20554955
- DNAJC12: HTRIdb; PMID 20554955
- DNAJC13: HTRIdb; PMID 20554955
- DNAJC16: HTRIdb; PMID 20554955
- DNAJC18: HTRIdb; PMID 20554955
- DNAJC6: HTRIdb; PMID 20554955
- DNAJC8: HTRIdb; PMID 20554955
- DNAL1: HTRIdb; PMID 20554955
- DNM2 (dynamin 2): HTRIdb; PMID 20554955
- DNM3: HTRIdb; PMID 20554955
- DNMT3B: HTRIdb; PMID 20554955
- DOCK1: HTRIdb; PMID 20554955
- DOCK10: HTRIdb; PMID 20554955
- DOCK11: HTRIdb; PMID 20554955
- DOCK7: HTRIdb; PMID 20554955
- DOCK8: HTRIdb; PMID 20554955
- DOCK8-AS1: HTRIdb; PMID 20554955
- DOCK9: HTRIdb; PMID 20554955
- DOK2: HTRIdb; PMID 20554955
- DOK5 (docking protein 5): HTRIdb; PMID 20554955
- DOP1B: HTRIdb; PMID 20554955
- DPAGT1: HTRIdb; PMID 20554955
- DPF3: HTRIdb; PMID 20554955
- DPH5: HTRIdb; PMID 20554955
- DPP10: HTRIdb; PMID 20554955
- DPP4: HTRIdb; PMID 20554955
- DPP6: HTRIdb; PMID 20554955
- DPY19L1: HTRIdb; PMID 20554955
- DPY19L2: HTRIdb; PMID 20554955
- DPY19L2P1: HTRIdb; PMID 20554955
- DPY19L2P2: HTRIdb; PMID 20554955
- DPYD: HTRIdb; PMID 20554955
- DPYSL2: HTRIdb; PMID 20554955
- DR1: HTRIdb; PMID 20554955
- DRC8: HTRIdb; PMID 20554955
- DSE: HTRIdb; PMID 20554955
- DST: HTRIdb; PMID 20554955
- DSTN: HTRIdb; PMID 20554955
- DTHD1: HTRIdb; PMID 20554955
- DTNA: HTRIdb; PMID 20554955
- DTNB: HTRIdb; PMID 20554955
- DTNBP1: HTRIdb; PMID 20554955
- DUS2: HTRIdb; PMID 20554955
- DUSP10: HTRIdb; PMID 20554955
- DUSP16: HTRIdb; PMID 20554955
- DUSP2: HTRIdb; PMID 20554955
- DUSP22: HTRIdb; PMID 20554955
- DUSP29: HTRIdb; PMID 20554955
- DUSP4 (dual specificity phosphatase 4): HTRIdb; PMID 20554955
- DUSP5: HTRIdb; PMID 20554955
- DUSP6 (dual specificity phosphatase 6): HTRIdb; PMID 20554955
- DUT: HTRIdb; PMID 20554955
- DYM: HTRIdb; PMID 20554955
- DYNC1LI1: HTRIdb; PMID 20554955
- DYNLT1: HTRIdb; PMID 20554955
- DYNLT4: HTRIdb; PMID 20554955
- DYNLT5: HTRIdb; PMID 20554955
- DYRK1A: HTRIdb; PMID 20554955
- DYRK2: HTRIdb; PMID 20554955
- DYTN: HTRIdb; PMID 20554955
- DZIP3: HTRIdb; PMID 20554955
- EAPP: HTRIdb; PMID 20554955
- EBF1: HTRIdb; PMID 20554955
- EBF2: HTRIdb; PMID 20554955
- EBI3: HTRIdb; PMID 20554955
- ECE1: HTRIdb; PMID 20554955
- ECHDC3: HTRIdb; PMID 20554955
- ECRG4: HTRIdb; PMID 20554955
- ECSCR: HTRIdb; PMID 20554955
- ECT2: HTRIdb; PMID 20554955
- EDAR: HTRIdb; PMID 20554955
- EDDM3B: HTRIdb; PMID 20554955
- EDEM1: HTRIdb; PMID 20554955
- EDEM3: HTRIdb; PMID 20554955
- EDNRB: HTRIdb; PMID 20554955
- EEA1: HTRIdb; PMID 20554955
- EED (embryonic ectoderm development): HTRIdb; PMID 20554955
- EEF1A1: HTRIdb; PMID 20554955
- EEF2: HTRIdb; PMID 20554955
- EEFSEC: HTRIdb; PMID 20554955
- EEIG2: HTRIdb; PMID 20554955
- EEPD1: HTRIdb; PMID 20554955
- EFCAB11: HTRIdb; PMID 20554955
- EFCAB12: HTRIdb; PMID 20554955
- EFCAB5: HTRIdb; PMID 20554955
- EFCAB7: HTRIdb; PMID 20554955
- EFEMP2: HTRIdb; PMID 20554955
- EFHB: HTRIdb; PMID 20554955
- EFNA3: HTRIdb; PMID 20554955
- EFNA4: HTRIdb; PMID 20554955
- EFNA5: HTRIdb; PMID 20554955
- EFNB2: HTRIdb; PMID 20554955
- EFNB3 (ephrin B3): HTRIdb; PMID 20554955
- EGLN1: HTRIdb; PMID 20554955
- EGR2: HTRIdb; PMID 20554955
- EHD4: HTRIdb; PMID 20554955
- EHMT2 (euchromatic histone lysine methyltransferase 2): HTRIdb; PMID 20554955
- EIF2AK3: HTRIdb; PMID 20554955
- EIF2B3: HTRIdb; PMID 20554955
- EIF2D: HTRIdb; PMID 20554955
- EIF2S3 (eukaryotic translation initiation factor 2 subunit gamma): HTRIdb; PMID 20554955
- EIF3A: HTRIdb; PMID 20554955
- EIF3G: HTRIdb; PMID 20554955
- EIF3J: HTRIdb; PMID 20554955
- EIF4A1: HTRIdb; PMID 20554955
- EIF4E: HTRIdb; PMID 20554955
- EIF4E3: HTRIdb; PMID 20554955
- EIF4G3: HTRIdb; PMID 20554955
- ELF1: HTRIdb; PMID 20554955
- ELF2: HTRIdb; PMID 20554955
- ELK3: HTRIdb; PMID 20554955
- ELK4: HTRIdb; PMID 20554955
- ELL2: HTRIdb; PMID 20554955
- ELMO1: HTRIdb; PMID 20554955
- ELMO2: HTRIdb; PMID 20554955
- ELOC: HTRIdb; PMID 20554955
- ELOVL5: HTRIdb; PMID 20554955
- ELOVL6: HTRIdb; PMID 20554955
- ELP3: HTRIdb; PMID 20554955
- ELP4: HTRIdb; PMID 20554955
- EMB: HTRIdb; PMID 20554955
- EMID1: HTRIdb; PMID 20554955
- EML2: HTRIdb; PMID 20554955
- EML3 (EMAP like 3): HTRIdb; PMID 20554955
- EML4: HTRIdb; PMID 20554955
- EMSY: HTRIdb; PMID 20554955
- ENC1: HTRIdb; PMID 20554955
- ENDOU: HTRIdb; PMID 20554955
- ENO1: HTRIdb; PMID 20554955
- ENO2: HTRIdb; PMID 20554955
- ENPEP: HTRIdb; PMID 20554955
- ENPP1: HTRIdb; PMID 20554955
- ENPP2: HTRIdb; PMID 20554955
- ENPP3: HTRIdb; PMID 20554955
- ENPP5: HTRIdb; PMID 20554955
- ENPP6: HTRIdb; PMID 20554955
- ENSA: HTRIdb; PMID 20554955
- ENTHD1: HTRIdb; PMID 20554955
- ENTPD1: HTRIdb; PMID 20554955
- ENTPD4: HTRIdb; PMID 20554955
- EPB41: HTRIdb; PMID 20554955
- EPB41L4A (erythrocyte membrane protein band 4.1 like 4A): HTRIdb; PMID 20554955
- EPB41L5: HTRIdb; PMID 20554955
- EPC1: HTRIdb; PMID 20554955
- EPC2: HTRIdb; PMID 20554955
- EPHA3: HTRIdb; PMID 20554955
- EPHA4: HTRIdb; PMID 20554955
- EPHX4: HTRIdb; PMID 20554955
- EPN2: HTRIdb; PMID 20554955
- EPS15L1: HTRIdb; PMID 20554955
- EPSTI1 (epithelial stromal interaction 1): HTRIdb; PMID 20554955
- ERAP1: HTRIdb; PMID 20554955
- ERAP2: HTRIdb; PMID 20554955
- ERBB2: CollecTRI, DoRothEA, ExTRI, NTNU.Curated, TRRUST; PMID 17570480
- ERBB3 (erb-b2 receptor tyrosine kinase 3): HTRIdb; PMID 20554955
- ERBIN (erbb2 interacting protein): HTRIdb; PMID 20554955
- ERC1: HTRIdb; PMID 20554955
- ERCC1: HTRIdb; PMID 20554955
- ERCC5: HTRIdb; PMID 20554955
- ERG: HTRIdb; PMID 20554955
- ERGIC2: HTRIdb; PMID 20554955
- ERI1: HTRIdb; PMID 20554955
- ERI2: HTRIdb; PMID 20554955
- ERICH6: HTRIdb; PMID 20554955
- ERLEC1: HTRIdb; PMID 20554955
- ERLIN1: HTRIdb; PMID 20554955
- ERMN: HTRIdb; PMID 20554955
- ERMP1: HTRIdb; PMID 20554955
- ERN1: HTRIdb; PMID 20554955
- ERP27: HTRIdb; PMID 20554955
- ERP29: HTRIdb; PMID 20554955
- ERP44: HTRIdb; PMID 20554955
- ESR1: HTRIdb; PMID 20554955
- ESX1: HTRIdb; PMID 20554955
- ESYT1: HTRIdb; PMID 20554955
- ESYT2: HTRIdb; PMID 20554955
- ETFA: HTRIdb; PMID 20554955
- ETFBKMT: HTRIdb; PMID 20554955
- ETNK1: HTRIdb; PMID 20554955
- ETS1 (ETS proto-oncogene 1, transcription factor): HTRIdb; PMID 20554955
- ETS2: HTRIdb; PMID 20554955
- ETV3: HTRIdb; PMID 20554955
- ETV5: HTRIdb; PMID 20554955
- ETV6: HTRIdb; PMID 20554955
- ETV7: HTRIdb; PMID 20554955
- EVA1A: HTRIdb; PMID 20554955
- EVI2A: HTRIdb; PMID 20554955
- EVI2B: HTRIdb; PMID 20554955
- EVI5: HTRIdb; PMID 20554955
- EVL: HTRIdb; PMID 20554955
- EVPLL: HTRIdb; PMID 20554955
- EWSR1: HTRIdb; PMID 20554955
- EXOC2: HTRIdb; PMID 20554955
- EXOC3L1: HTRIdb; PMID 20554955
- EXOC4: HTRIdb; PMID 20554955
- EXOC6: HTRIdb; PMID 20554955
- EXOSC2: HTRIdb; PMID 20554955
- EXOSC9: HTRIdb; PMID 20554955
- EXT1: HTRIdb; PMID 20554955
- EXTL2: HTRIdb; PMID 20554955
- EYA2: HTRIdb; PMID 20554955
- EYA4: HTRIdb; PMID 20554955
- EYS: HTRIdb; PMID 20554955
- EZH2: HTRIdb; PMID 20554955
- EZR: HTRIdb; PMID 20554955
- F2R: HTRIdb; PMID 20554955
- F5: HTRIdb; PMID 20554955
- FAF1: HTRIdb; PMID 20554955
- FAM107B: HTRIdb; PMID 20554955
- FAM110C: HTRIdb; PMID 20554955
- FAM111A: HTRIdb; PMID 20554955
- FAM111B: HTRIdb; PMID 20554955
- FAM114A1: HTRIdb; PMID 20554955
- FAM117A: HTRIdb; PMID 20554955
- FAM117B: HTRIdb; PMID 20554955
- FAM120A: HTRIdb; PMID 20554955
- FAM120AOS: HTRIdb; PMID 20554955
- FAM120B: HTRIdb; PMID 20554955
- FAM133B (family with sequence similarity 133 member B): HTRIdb; PMID 20554955
- FAM13A (family with sequence similarity 13 member A): HTRIdb; PMID 20554955
- FAM162A: HTRIdb; PMID 20554955
- FAM171A1: HTRIdb; PMID 20554955
- FAM171B: HTRIdb; PMID 20554955
- FAM174B: HTRIdb; PMID 20554955
- FAM178B: HTRIdb; PMID 20554955
- FAM184A: HTRIdb; PMID 20554955
- FAM187B: HTRIdb; PMID 20554955
- FAM20B (FAM20B glycosaminoglycan xylosylkinase): HTRIdb; PMID 20554955
- FAM234A: HTRIdb; PMID 20554955
- FAM241A: HTRIdb; PMID 20554955
- FAM43A: HTRIdb; PMID 20554955
- FAM53B: HTRIdb; PMID 20554955
- FAM53C: HTRIdb; PMID 20554955
- FAM91A1: HTRIdb; PMID 20554955
- FAM9B (family with sequence similarity 9 member B): HTRIdb; PMID 20554955
- FAM9C: HTRIdb; PMID 20554955
- FANCL: HTRIdb; PMID 20554955
- FANCM: HTRIdb; PMID 20554955
- FANK1: HTRIdb; PMID 20554955
- FARS2: HTRIdb; PMID 20554955
- FARSB: HTRIdb; PMID 20554955
- FAS: HTRIdb; PMID 20554955
- FASLG: CollecTRI, ExTRI, HTRIdb, NTNU.Curated; PMID 21746966, 20554955
- FAXDC2: HTRIdb; PMID 20554955
- FBLN5: HTRIdb; PMID 20554955
- FBLN7: HTRIdb; PMID 20554955
- FBXL14: HTRIdb; PMID 20554955
- FBXL17: HTRIdb; PMID 20554955
- FBXL4: HTRIdb; PMID 20554955
- FBXL8 (F-box and leucine rich repeat protein 8): HTRIdb; PMID 20554955
- FBXO11 (F-box protein 11): HTRIdb; PMID 20554955
- FBXO15: HTRIdb; PMID 20554955
- FBXO3: HTRIdb; PMID 20554955
- FBXO30: HTRIdb; PMID 20554955
- FBXO31: HTRIdb; PMID 20554955
- FBXO32: HTRIdb; PMID 20554955
- FBXO34: HTRIdb; PMID 20554955
- FBXO7: HTRIdb; PMID 20554955
- FBXO8: HTRIdb; PMID 20554955
- FBXW10B: HTRIdb; PMID 20554955
- FBXW11: HTRIdb; PMID 20554955
- FBXW7: HTRIdb; PMID 20554955
- FBXW8: HTRIdb; PMID 20554955
- FBXW9 (F-box and WD repeat domain containing 9): HTRIdb; PMID 20554955
- FCGR1A: HTRIdb; PMID 20554955
- FCGR2A: HTRIdb; PMID 20554955
- FCGR2C: HTRIdb; PMID 20554955
- FCGR3A: CollecTRI, GEREDB, HTRIdb; PMID 19494275, 20554955
- FCGR3B: HTRIdb; PMID 20554955
- FCHSD2: HTRIdb; PMID 20554955
- FCMR: HTRIdb; PMID 20554955
- FCRL3: HTRIdb; PMID 20554955
- FDX1: HTRIdb; PMID 20554955
- FERMT3: HTRIdb; PMID 20554955
- FERRY3: HTRIdb; PMID 20554955
- FGD2: HTRIdb; PMID 20554955
- FGD3: HTRIdb; PMID 20554955
- FGD4: HTRIdb; PMID 20554955
- FGF9: HTRIdb; PMID 20554955
- FGFBP2: HTRIdb; PMID 20554955
- FGFR1: HTRIdb; PMID 20554955
- FGFR1OP2: HTRIdb; PMID 20554955
- FGGY: HTRIdb; PMID 20554955
- FH: HTRIdb; PMID 20554955
- FHAD1: HTRIdb; PMID 20554955
- FHIP2A: HTRIdb; PMID 20554955
- FHIT: HTRIdb; PMID 20554955
- FILIP1L: HTRIdb; PMID 20554955
- FIP1L1 (factor interacting with PAPOLA and CPSF1): HTRIdb; PMID 20554955
- FIRRM: HTRIdb; PMID 20554955
- FITM1: HTRIdb; PMID 20554955
- FKBP10: HTRIdb; PMID 20554955
- FKBP14: HTRIdb; PMID 20554955
- FKBP15: HTRIdb; PMID 20554955
- FKBP3: HTRIdb; PMID 20554955
- FKBP5: HTRIdb; PMID 20554955
- FKBP6: HTRIdb; PMID 20554955
- FKBPL: HTRIdb; PMID 20554955
- FLCN: HTRIdb; PMID 20554955
- FLI1: HTRIdb; PMID 20554955
- FLII: HTRIdb; PMID 20554955
- FLNB: HTRIdb; PMID 20554955
- FLOT1: HTRIdb; PMID 20554955
- FLT1: HTRIdb; PMID 20554955
- FMC1: HTRIdb; PMID 20554955
- FNBP1: HTRIdb; PMID 20554955
- FNDC1: HTRIdb; PMID 20554955
- FNDC3A: HTRIdb; PMID 20554955
- FNDC3B: HTRIdb; PMID 20554955
- FNIP1: HTRIdb; PMID 20554955
- FNIP2: HTRIdb; PMID 20554955
- FOCAD: HTRIdb; PMID 20554955
- FOXA2: HTRIdb; PMID 20554955
- FOXB1: HTRIdb; PMID 20554955
- FOXJ2: HTRIdb; PMID 20554955
- FOXJ3: HTRIdb; PMID 20554955
- FOXK2: HTRIdb; PMID 20554955
- FOXN2 (forkhead box N2): HTRIdb; PMID 20554955
- FOXN3: HTRIdb; PMID 20554955
- FOXO1 (forkhead box O1): HTRIdb; PMID 20554955
- FOXO3: HTRIdb; PMID 20554955
- FOXP1: HTRIdb; PMID 20554955
- FOXP3: HTRIdb; PMID 20554955
- FOXP4: HTRIdb; PMID 20554955
- FOXR1: HTRIdb; PMID 20554955
- FREM2: HTRIdb; PMID 20554955
- FRMD4A (FERM domain containing 4A): HTRIdb; PMID 20554955
- FRMD4B: HTRIdb; PMID 20554955
- FRMD5 (FERM domain containing 5): HTRIdb; PMID 20554955
- FRMD6: HTRIdb; PMID 20554955
- FRMD6-AS1: HTRIdb; PMID 20554955
- FRMD8: HTRIdb; PMID 20554955
- FRRS1: HTRIdb; PMID 20554955
- FRS2: HTRIdb; PMID 20554955
- FRYL: HTRIdb; PMID 20554955
- FSAF1: HTRIdb; PMID 20554955
- FSD2: HTRIdb; PMID 20554955
- FSIP1: HTRIdb; PMID 20554955
- FST: HTRIdb; PMID 20554955
- FTO (FTO alpha-ketoglutarate dependent dioxygenase): HTRIdb; PMID 20554955
- FURIN: HTRIdb; PMID 20554955
- FUT8: HTRIdb; PMID 20554955
- FUZ: HTRIdb; PMID 20554955
- FXYD4: HTRIdb; PMID 20554955
- FYB1: HTRIdb; PMID 20554955
- FYCO1: HTRIdb; PMID 20554955
- FYN: HTRIdb; PMID 20554955
- FZD6: HTRIdb; PMID 20554955
- G0S2: HTRIdb; PMID 20554955
- G3BP2: HTRIdb; PMID 20554955
- GAB1: HTRIdb; PMID 20554955
- GAB2: HTRIdb; PMID 20554955
- GABPB1: HTRIdb; PMID 20554955
- GABRA4: HTRIdb; PMID 20554955
- GABRR2: HTRIdb; PMID 20554955
- GABRR3: HTRIdb; PMID 20554955
- GAD1: HTRIdb; PMID 20554955
- GADD45A: HTRIdb; PMID 20554955
- GALC: HTRIdb; PMID 20554955
- GALK1: HTRIdb; PMID 20554955
- GALK2 (galactokinase 2): HTRIdb; PMID 20554955
- GALM: HTRIdb; PMID 20554955
- GALNT1: HTRIdb; PMID 20554955
- GALNT13: HTRIdb; PMID 20554955
- GALNT2: HTRIdb; PMID 20554955
- GALNT3: HTRIdb; PMID 20554955
- GALNT4: HTRIdb; PMID 20554955
- GALNT5: HTRIdb; PMID 20554955
- GALNT7: HTRIdb; PMID 20554955
- GALNTL6: HTRIdb; PMID 20554955
- GARIN3: HTRIdb; PMID 20554955
- GARIN4: HTRIdb; PMID 20554955
- GARRE1: HTRIdb; PMID 20554955
- GAS1 (growth arrest specific 1): HTRIdb; PMID 20554955
- GAS7: HTRIdb; PMID 20554955
- GASK1A: HTRIdb; PMID 20554955
- GATA3: CollecTRI, GEREDB, HTRIdb; PMID 20944002, 20554955
- GATD3: HTRIdb; PMID 20554955
- GBP2: HTRIdb; PMID 20554955
- GBP3: HTRIdb; PMID 20554955
- GBP4: HTRIdb; PMID 20554955
- GBP5: HTRIdb; PMID 20554955
- GBP7: HTRIdb; PMID 20554955
- GCH1: HTRIdb; PMID 20554955
- GCLC (glutamate-cysteine ligase catalytic subunit): HTRIdb; PMID 20554955
- GCLM: HTRIdb; PMID 20554955
- GCNT1: HTRIdb; PMID 20554955
- GCNT2 (glucosaminyl (N-acetyl) transferase 2 (I blood group)): HTRIdb; PMID 20554955
- GDE1: HTRIdb; PMID 20554955
- GDPD4: HTRIdb; PMID 20554955
- GEMIN8 (gem nuclear organelle associated protein 8): HTRIdb; PMID 20554955
- GEN1: HTRIdb; PMID 20554955
- GET4 (guided entry of tail-anchored proteins factor 4): HTRIdb; PMID 20554955
- GFI1: HTRIdb; PMID 20554955
- GFOD1: HTRIdb; PMID 20554955
- GGACT: HTRIdb; PMID 20554955
- GGNBP1: HTRIdb; PMID 20554955
- GGT6: HTRIdb; PMID 20554955
- GHR: HTRIdb; PMID 20554955
- GID8: HTRIdb; PMID 20554955
- GIGYF2: HTRIdb; PMID 20554955
- GIMAP1: HTRIdb; PMID 20554955
- GIMAP2: HTRIdb; PMID 20554955
- GIMAP5: HTRIdb; PMID 20554955
- GIMAP6: HTRIdb; PMID 20554955
- GIMAP7: HTRIdb; PMID 20554955
- GIMAP8: HTRIdb; PMID 20554955
- GIN1: HTRIdb; PMID 20554955
- GINS4: HTRIdb; PMID 20554955
- GIT2: HTRIdb; PMID 20554955
- GJA3: HTRIdb; PMID 20554955
- GJA8: HTRIdb; PMID 20554955
- GK: HTRIdb; PMID 20554955
- GK3: HTRIdb; PMID 20554955
- GLB1: HTRIdb; PMID 20554955
- GLB1L3: HTRIdb; PMID 20554955
- GLCCI1: HTRIdb; PMID 20554955
- GLG1: HTRIdb; PMID 20554955
- GLI1: HTRIdb; PMID 20554955
- GLIPR1: HTRIdb; PMID 20554955
- GLMN: HTRIdb; PMID 20554955
- GLO1: HTRIdb; PMID 20554955
- GLRA3: HTRIdb; PMID 20554955
- GLRX: HTRIdb; PMID 20554955
- GLRX3 (glutaredoxin 3): HTRIdb; PMID 20554955
- GLRX5: HTRIdb; PMID 20554955
- GLS: HTRIdb; PMID 20554955
- GLUD1: HTRIdb; PMID 20554955
- GLYCTK (glycerate kinase): HTRIdb; PMID 20554955
- GMCL1: HTRIdb; PMID 20554955
- GMDS (GDP-mannose 4,6-dehydratase): HTRIdb; PMID 20554955
- GMFB: HTRIdb; PMID 20554955
- GNA13: HTRIdb; PMID 20554955
- GNAO1: HTRIdb; PMID 20554955
- GNAQ (G protein subunit alpha q): HTRIdb; PMID 20554955
- GNAS: HTRIdb; PMID 20554955
- GNB4: HTRIdb; PMID 20554955
- GNE: HTRIdb; PMID 20554955
- GNG12: HTRIdb; PMID 20554955
- GNG2: HTRIdb; PMID 20554955
- GNG3: HTRIdb; PMID 20554955
- GNG4: HTRIdb; PMID 20554955
- GNLY: HTRIdb; PMID 20554955
- GNPAT: HTRIdb; PMID 20554955
- GNPDA2: HTRIdb; PMID 20554955
- GOLGA2P5: HTRIdb; PMID 20554955
- GOLGA5: HTRIdb; PMID 20554955
- GOLGA6L10: HTRIdb; PMID 20554955
- GOLGA6L4: HTRIdb; PMID 20554955
- GOLGA6L9: HTRIdb; PMID 20554955
- GOLGA7: HTRIdb; PMID 20554955
- GOLGA8A: HTRIdb; PMID 20554955
- GOLGA8B (golgin A8 family member B): HTRIdb; PMID 20554955
- GOLGA8H: HTRIdb; PMID 20554955
- GOLGA8IP (golgin A8 family member I, pseudogene): HTRIdb; PMID 20554955
- GOLGB1: HTRIdb; PMID 20554955
- GOLIM4: HTRIdb; PMID 20554955
- GOLM2 (golgi membrane protein 2): HTRIdb; PMID 20554955
- GOLPH3L: HTRIdb; PMID 20554955
- GOPC: HTRIdb; PMID 20554955
- GPA33: HTRIdb; PMID 20554955
- GPALPP1: HTRIdb; PMID 20554955
- GPANK1: HTRIdb; PMID 20554955
- GPATCH2: HTRIdb; PMID 20554955
- GPATCH8: HTRIdb; PMID 20554955
- GPBP1: HTRIdb; PMID 20554955
- GPBP1L1: HTRIdb; PMID 20554955
- GPC3: HTRIdb; PMID 20554955
- GPC6: HTRIdb; PMID 20554955
- GPCPD1: HTRIdb; PMID 20554955
- GPD2: HTRIdb; PMID 20554955
